Text mining of the figure suggests these Homo sapiens genes: AKT3, CXCL2, AKT1, CXCL8, CXCL6, PIK3R6, CXCL1, PIK3R5, CXCL3, PIK3R4, CXCL10, CXCL9, NMUR1, GPSM3, AKT2, PLCB1, PLCB2, PIK3R3, CXCL12, CXCL14, CXCL13, PF4, PPBP, PIK3CA, PIK3CD, PIK3CB, PLCB4, PIK3CG, CXCL5, CXCL11, PLCB3

Caption: Model for GPSM3 function in regulating Gi-coupled chemokine receptors. Two of the three GoLoco motifs within GPSM3 (yellow) bind to Gαi·GDP subunits (Cao et al., 2004; Kimple et al., 2004). Additionally, the LSL motif within GPSM3 interacts with Gβ subunits toward their biosynthetic pathway in forming Gβγ dimers (Giguere et al., 2012). These interactions likely regulate ligand-activated chemokine receptor signaling pathways, including Gαi-mediated inhibition of cAMP production by adenylyl cyclase, inositol phosphate production from Gβγ-mediated activation of phospholipase-Cβ, and/or cell survival signaling by Gβγ-mediated activation of class IB phosphatidylinositol-3’-kinase (PI3K) leading to PKB/Akt phosphorylation.
Paper: G protein signaling modulator-3: a leukocyte regulator of inflammation in health and disease. Matthew J Billard, et al. Am J Clin Exp Immunol. 2014;3(2):97-106. PMC4138133, Figure 2
Pathway figure: GPSM3 function in regulating Gi-coupled chemokine receptors
